# Mannose Metabolism (SMP0000842, PW000822)

Organism: Escherichia coli
Category: Metabolite Pathway / Metabolic

## Description
Escherichia coli can utilize D-mannose for its sole carbon and energy source. Alpha-D-mannose is introduced into the cytoplasm through a mannose PTS permease. A phosphotransferase system (PTS) takes up mannose producing D-mannose-6-phosphate which is then converted to D-fructose-6-phosphate via an isomerase. D-fructose-6-phosphate is an intermediate of glycolysis and can enter the pathways of metabolism. The first two enzymes in the pathway catalyze isomerizations that interconvert phosphorylated aldohexoses (β-D-glucose-6-phosphate, D-mannose-6-phosphate) and phosphorylated ketohexoses (D-fructose-6-phosphate). The reaction catalyzed by mannose-6-phosphate isomerase that produces D-mannose-6-phosphate is the first committed step in the biosynthesis of the activated mannose donor GDP-α-D-mannose. D-mannose-6-phosphate is then converted to GDP-D-mannose by the interaction of phosphomannomutase and mannose-1-phosphate guanylyltransferase. GDP-D-mannose produces GDP-L-fucose beginning with the dehydration to GDP-4-dehydro-6-deoxy-D-mannose. GDP-fucose is synthesized by a two step epimerase and reductase of GDP-4-dehydro-6-deoxy-D-mannose. L-fucose then enters the colanic acid building blocks biosynthesis pathway.

## Reactions
1. α-D-mannose [Periplasmic Space] + HPr - phosphorylated [Cytosol] => α-D-Mannose 6-phosphate [Cytosol] + HPr [Cytosol]; catalysed by mannose PTS permease (manY, manZ, manX) in Inner Membrane
2. α-D-Mannose 6-phosphate => D-Mannose 1-phosphate; catalysed by Phosphomannomutase (cpsG); EC 5.4.2.8
3. Hydrogen Ion + D-Mannose 1-phosphate + Guanosine triphosphate => Pyrophosphate + Guanosine diphosphate mannose; catalysed by Mannose-1-phosphate guanylyltransferase (cpsB); EC 2.7.7.13
4. Guanosine diphosphate mannose => GDP-4-Dehydro-6-deoxy-D-mannose + Water; catalysed by GDP-mannose 4,6-dehydratase (gmd); EC 4.2.1.47; in Cytosol
5. Hydrogen Ion + NADPH + GDP-4-Dehydro-6-deoxy-D-mannose => NADP + GDP-L-fucose; catalysed by GDP-L-fucose synthase (fcl); EC 1.1.1.271
6. α-D-Mannose 6-phosphate <=> β-D-fructofuranose 6-phosphate; catalysed by Mannose-6-phosphate isomerase (manA); EC 5.3.1.8
7. β-D-fructofuranose 6-phosphate => α-D-Mannose 6-phosphate; catalysed by Mannose-6-phosphate isomerase (manA)

## Linked pathways
Colanic Acid Building Blocks Biosynthesis (SMP0000967) via GDP-L-fucose; Glycolysis and Pyruvate Dehydrogenase (SMP0000807) via β-D-fructofuranose 6-phosphate

## Proteins
GDP-mannose 4,6-dehydratase (gmd, P0AC88); PTS system mannose-specific EIIAB component (manX, P69797); Phosphocarrier protein HPr (ptsH, P0AA04); Mannose-6-phosphate isomerase (manA, P00946); Mannose permease IID component (manZ, P69805); Mannose permease IIC component (manY, P69801); GDP-L-fucose synthase (fcl, P32055); Phosphomannomutase (cpsG, P24175); Mannose-1-phosphate guanylyltransferase (cpsB, P24174)

## Metabolites
D-Mannose 1-phosphate; GDP-4-Dehydro-6-deoxy-D-mannose; GDP-L-fucose; Guanosine diphosphate mannose; Guanosine triphosphate; Hydrogen Ion; NADP; NADPH; Pyrophosphate; Water; α-D-Mannose 6-phosphate; α-D-mannose; β-D-fructofuranose 6-phosphate

## References
PMID 21293904, PMID 12514000, PMID 8759852, PMID 9473059, PMID 19053199, PMID 21538115, PMID 22159740, PMID 6397402, PMID 9097039, PMID 9278503, PMID 2457575, PMID 2411636, PMID 2960675, PMID 2951378, PMID 9097040, PMID 7815923